MNXR104845: L-Threonine O-3-phosphate exchange

Reaction: O-phospho-L-threonine (MNXM1492) [side 1] = O-phospho-L-threonine (MNXM1492) [side 2]
Mass and charge balanced. Transport between compartments.
Compounds:
- O-phospho-L-threonine (MNXM1492; chebi:58675), C4H8NO6P, charge -2, SMILES C[C@@H](OP(=O)([O-])[O-])[C@H]([NH3+])C(=O)[O-]

The same reaction in each source database:
- BiGG EX_thrp_e (L-Threonine O-3-phosphate exchange): L-Threonine O-3-phosphate [model boundary] = L-Threonine O-3-phosphate [extracellular]
- BiGG THRPtex (Phospho-L-threonine transport via diffusion (extracellular to periplasm)): L-Threonine O-3-phosphate [periplasm] = L-Threonine O-3-phosphate [extracellular]
- ModelSEED rxn09303 (phospho-L-threonine transport via diffusion (extracellular to periplasm); THRPtex; phospho-L-threonine transport via diffusion): L-Threonine phosphate [inside] = L-Threonine phosphate [outside]
